A KEGG ortholog group

Pathways
Transcriptional misregulation in cancer (map05202)

Diseases
B-cell acute lymphoblastic leukemia (H00001)

Functional classification
KEGG Orthology (KO) > Brite Hierarchies > Protein families: genetic information processing > Transcription machinery
Transcription machinery > Eukaryotic type > RNA polymerase II system > Other transcription-related factors > Super elongation complex (SEC)

The ortholog described above: AF4/FMR2 family member 1
KEGG ortholog K15184
Symbol: AFF1

Genes in model organisms
Homo sapiens (human): AFF1
Mus musculus (house mouse): Aff1
Rattus norvegicus (rat): Aff1

References
Lu H et al. AFF1 is a ubiquitous P-TEFb partner to enable Tat extraction of P-TEFb from 7SK snRNP and formation of SECs for HIV transactivation. Proc Natl Acad Sci U S A 111:E15-24 (2014) doi:10.1073/pnas.1318503111
